MNXR123376: protein acetyllysine N-acetyltransferase

Reaction: nicotinamide + a [protein]-L-lysine + 2''-O-acetyl-ADP-D-ribose = N(6)-acetyl-L-lysine residue + NAD(+) + H2O
Mass and charge balanced.
Compounds:
- nicotinamide (MNXM216; chebi:17154), C6H6N2O, charge 0, SMILES NC(=O)C1=CC=CN=C1
- a [protein]-L-lysine (MNXM729235; metacycM:Protein-L-lysine), C6H13N2O*2, charge 1, SMILES [*]N[C@@H](CCCC[NH3+])C([*])=O
- 2''-O-acetyl-ADP-D-ribose (MNXM732228; chebi:83767), C17H23N5O15P2, charge -2, SMILES CC(=O)O[C@H]1C(O)O[C@H](COP(=O)([O-])OP(=O)([O-])OC[C@H]2O[C@@H](N3C=NC4=C(N)N=CN=C43)[C@H](O)[C@@H]2O)[C@H]1O
- N(6)-acetyl-L-lysine residue (MNXM726992; chebi:61930), C8H14N2O2*2, charge 0, SMILES [*]N[C@@H](CCCCNC(C)=O)C([*])=O
- NAD(+) (MNXM8; chebi:57540), C21H26N7O14P2, charge -1, SMILES NC(=O)C1=CC=C[N+]([C@@H]2O[C@H](COP(=O)([O-])OP(=O)([O-])OC[C@H]3O[C@@H](N4C=NC5=C4N=CN=C5N)[C@H](O)[C@@H]3O)[C@@H](O)[C@H]2O)=C1
- H2O (WATER; mnx:WATER), H2O, charge 0, SMILES [H]O[H]
EC numbers: 2.3.1.286 (protein acetyllysine N-acetyltransferase)

The same reaction in each source database:
- MetaCyc RXN0-7078: a [protein]-N6-acetyl-L-lysine + NAD+ + H2O => a [protein]-L-lysine + 2''-O-acetyl-ADP-ribose + nicotinamide
